Core signaling pathway downstream from V2R occupation in IMCD
High-Throughput Identification of IMCD Proteins Using LC-MS/MS. Trairak Pisitkun, et al. Physiol Genomics. ;25(2):263-276. PMC1436036, Figure 12

Bioinformatic network representing the core signaling pathway downstream from V2R occupation in IMCD demonstrated by previous studies (labeled in grey) and the five proteins regulated in response to long-term dDAVP administration that were validated by immunoblotting in this study (labeled in red). Unfilled nodes (white background) represent IMCD proteins chosen to connect the core network with the red nodes. describes the interactions between parent nodes and child nodes in the bioinformatic network. demonstrates protein names and references documenting the presence of each protein in IMCD. Edge labels: A = Activation; D = Degradation; E = Expression; I = Inhibition; LO = Translocation; P = Phosphorylation; PP = Protein-protein interaction; R = Release; and T = Transcription.

Candidate Homo sapiens genes, from OCR of the figure and alias matching: GTS, GAPDH, AVP, GRK4, AVPR2, RYR1, ARRB2, GNAS, STX7, MYLK, MYH10, PDE1C, ADCY3, AQP2, ACTB, PDE2A, ADCY6, PDE7A, PRKAR1B
